ZBTB4 (zinc finger and BTB domain containing 4)
Homo sapiens, CollecTRI2

Regulator class: DNA-binding transcription factor
Content: signed links from curated resources and from text mining of abstracts (ExTRI2); counts in brackets are statements of an increase or a decrease

Repressed targets (6):
- ACLY (ATP citrate lyase): ExTRI2; PMID 34047477
- CDKN1A (cyclin dependent kinase inhibitor 1A): ExTRI2, GEREDB, NTNU Curated (0 up, 5 down); PMID 18451802, 19448668
- EZH2 (enhancer of zeste 2 polycomb repressive complex 2 subunit): ExTRI2 (1 up, 1 down); PMID 25499219
- HK2 (hexokinase 2): ExTRI2; PMID 34047477
- MSI2 (musashi RNA binding protein 2): ExTRI2; PMID 34047477
- RBBP4 (RB binding protein 4, chromatin remodeling factor): ExTRI2; PMID 34047477
